A lipid-related gene of Arabidopsis thaliana (LIPID MAPS Proteome Database).

EC Number: 1.2.1.n2
Summary: Encodes an alcohol-forming fatty acyl-CoA reductase, involved in cuticular wax biosynthesis. Lines carrying recessive mutations are deficient in primary alcohol and have glossy stem surfaces.
Catalytic Activity: Hexadecanal + CoA + NADP(+) = hexadecanoyl-CoA + NADPH.
Disruption Phenotype: Glossy stem wax. Major decreases in primary alcohols and wax esters, and slightly elevated levels of aldehydes, alkanes, secondary alcohols, and ketones. {ECO:0000269 PubMed:12228482, ECO:0000269 PubMed:16980563, ECO:0000269 PubMed:18470011}.
Function: Catalyzes the reduction of fatty acyl-CoA to fatty alcohols. The preferred substrates are C24:0 and C26:0. May be unable to use saturated and monounsaturated C16 and C18 acyl-CoA as substrates. Involved in cuticular wax formation. {ECO:0000269 PubMed:16980563, ECO:0000269 PubMed:19062129}.
Similarity: Belongs to the fatty acyl-CoA reductase family. {ECO:0000305}.
Subcellular Location: Endoplasmic reticulum {ECO:0000305 PubMed:16980563}.
Tissue Specificity: Expressed in leaves, stems, flowers, siliques and roots. Detected in epidermal cells of leaves and stems, in trichomes and in the elongation zone of young roots. {ECO:0000269 PubMed:16980563}.
KEGG pathways: Cutin, suberine and wax biosynthesis; Peroxisome
Reactome pathways: Plasmalogen biosynthesis
GO function: fatty-acyl-CoA reductase (alcohol-forming) activity (IDA)
GO process: lipid metabolic process (IEA); wax biosynthetic process (IMP)
GO component: endoplasmic reticulum (IDA)
Domains: Fatty acyl-CoA reductase; Male sterility, NAD-binding; NAD(P)-binding domain

Together, these records describe CER4, fatty acyl-CoA reductase CER4 (Arabidopsis thaliana).